Caption: Pathway a: General accepted mechanism for the catalytic reductive etherification of alcohols with carboxylic acid derivatives or ester‐to‐ether reduction in the presence of an external reductor (i. e., Si−H reagents or H2), implying a C−OX cleavage. Pathway b: Mixture of alcohols formation, via C−OR cleavage, as possible secondary products in the reductive etherification with carboxylic acid derivatives or ester‐to‐ether reduction.
Paper: Catalytic Reductive Alcohol Etherifications with Carbonyl‐Based Compounds or CO2 and Related Transformations for the Synthesis of Ether Derivatives. Carles Lluna‐Galán, et al. ChemSusChem. 2021 Sep 20;14(18):3744-3784. PMC8518999, S16
Pathway figure: Catalytic Reductive Alcohol Etherifications with Carbonyl‐Based Compounds or CO2 and Related Transformations for the Synthesis of Ether Derivatives
